A KEGG ortholog group

Functional classification
* KEGG Orthology (KO) > Not Included in Pathway or Brite > Unclassified: genetic information processing > Viral proteins

Name of this ortholog: Autographiviridae HNH endonuclease
KEGG ortholog K27333
